sushi repeat-containing protein SRPX2
KEGG ortholog K19408
Symbol: SRPX2

Diseases:
  Rolandic epilepsy, mental retardation, and speech dyspraxia (H01827)

Functional classification:
  KEGG Orthology (KO) > Brite Hierarchies > Protein families: signaling and cellular processes > Domain-containing proteins not elsewhere classified
  Domain-containing proteins not elsewhere classified > Other domain-containing proteins > Sushi domain-containing proteins

Genes in model organisms:
  Homo sapiens (human): SRPX2
  Mus musculus (house mouse): Srpx2
  Rattus norvegicus (rat): Srpx2
  Danio rerio (zebrafish): srpx2

Cross-references:
  GO: 0036458

References:
  Sia GM et al. The human language-associated gene SRPX2 regulates synapse formation and vocalization in mice. Science 342:987-91 (2013) doi:10.1126/science.1245079
